Automatic matches of the figure's words to Homo sapiens gene names (unchecked): SMC5, FANCM, BLM, RMI1

Caption: The roles of FANCM family proteins in replication fork repair and crossover control. (A) Pathways that cope with replication blockage (denoted by the star), including error-prone translesion DNA synthesis and FANCM/Fml1/Mph1-mediated fork regression and subsequent recombination, are depicted. Note that Smc5/6 (structural maintenance of chromosomes 5/6) down-regulates Mph1's replication fork regression (or fork reversal) and DNA branch migration activities to prevent the generation of potentially harmful recombination intermediates, and Saccharomyces cerevisiae MHF (ScMHF) helps overcome this effect of Smc5/6. Two scenarios following fork reversal are shown. Following DNA synthesis, where one nascent strand uses the other to prime DNA synthesis, the fork can be reset, allowing replication resumption. Alternatively, the dsDNA ends can be resected to generate a substrate for invading the template strands that share sequence homology, generating a dHJ that requires resolution to allow replication resumption. Note that fork reversal can also lead to other outcomes that are not depicted here. (B) Model showing how FANCM family proteins promote DNA double-strand break repair via the synthesis-dependent strand annealing (SDSA) pathway that generates noncrossover products only. Repair via the double-strand break repair pathway (DSBR) leads to the formation of a dHJ intermediate that is resolved nucleolytically into crossover or noncrossover products. Alternatively, the dHJ can be dissolved by a helicase/topoisomerase complex composed of BTR or the yeast counterpart Sgs1/Top3/Rmi1 (STR), to yield noncrossover products. The dotted line denotes newly synthesized DNA.
Paper: Functions and regulation of the multitasking FANCM family of DNA motor proteins. Xiaoyu Xue, et al. Genes Dev. 2015 Sep 1;29(17):1777-1788. PMC4573851, F2
Pathway figure: The roles of FANCM family proteins in replication fork repair and crossover control
